Organism: Bacillus subtilis subsp. subtilis str. 168
Source: Abasy Atlas

Activated targets (1):
- ycdA (BSU02780), lipoprotein: weak evidence

Regulon: BSU35239 regulon
Regulator gene: pseudo
